Relations of Homo sapiens CSGALNACT1 in Recon X, through Pathway Commons
Pathway Commons derived these pairs by rule from the database's reactions. Any PMIDs belong to those reactions, and may not test the pair.

CSGALNACT1 catalyses a step that follows the step catalysed by B3GAT2 [PMID 9506957, 10783264, 11788602, 12163485, 12446672, 12512856 and 1 more]; B3GAT3 [PMID 9506957, 10783264, 11788602, 12163485, 12446672, 12512856 and 1 more]; CHPF [PMID 11514575, 11788602, 12145278, 12163485, 12446672, 12512856 and 3 more]; CHPF2 [PMID 11514575, 11788602, 12145278, 12163485, 12446672, 12512856 and 3 more]; CHSY1 [PMID 11514575, 11788602, 12145278, 12163485, 12446672, 12512856 and 3 more]; CHSY3 [PMID 11514575, 11788602, 12145278, 12163485, 12446672, 12512856 and 3 more]; SLC35A2 [PMID 8889805, 9010752, 9399569, 9562625, 11784306, 11788602 and 3 more]; SLC35D2 [PMID 11514575, 11788602, 12163485, 12446672, 12512856, 12716890 and 4 more].
CSGALNACT1 catalyses a step that precedes the step catalysed by CHST11 [PMID 1147079, 10722746, 10781601, 11056388, 11514575, 11788602 and 8 more]; CHST12 [PMID 1147079, 10722746, 10781601, 11056388, 11514575, 11788602 and 8 more]; CHST13 [PMID 1147079, 10722746, 10781601, 11056388, 11514575, 11788602 and 8 more]; CHST14 [PMID 1147079, 10722746, 10781601, 11056388, 11514575, 11788602 and 8 more]; CHST3 [PMID 8991509, 9714738, 9883891, 10781596, 10913333, 10956661 and 8 more]; CHST7 [PMID 8991509, 9714738, 9883891, 10781596, 10913333, 10956661 and 8 more]; ENTPD4 [PMID 9556635, 10393803, 10858452, 11514575, 11788602, 12163485 and 5 more].
CSGALNACT1 controls consumption of UDP-N-acetyl-D-galactosamine(2-) [PMID 11788602, 12163485, 12446672, 12512856]; UDP-N-acetyl-alpha-D-glucosamine(2-) [PMID 11514575, 11788602, 12163485, 12446672, 12512856, 12716890 and 2 more]; chondroitin sulfate E (GalNAc4,6diS-GlcA), precursor 3 [PMID 11514575, 11788602, 12163485, 12446672, 12512856, 12716890 and 2 more].
CSGALNACT1 controls production of UDP(3-) [PMID 11514575, 11788602, 12163485, 12446672, 12512856, 12716890 and 2 more].